Lesch-Nyhan Syndrome (LNS) (SMP0000364, PW000078)

Organism: Homo sapiens
Category: Metabolite Pathway / Disease

Description
Lesch-Nyhan Syndrome is a syndrome identified through its neurological, behavioural metabolic impact. It is characterized by a mental deficit and self-mutilation, accompanied with an overproduction of uric acid. A mutation of the HPRT1 gene are responsible for this condition, as they cause the enzyme hypoxanthine phosphoribosyltransferase 1 to be present in extremely low levels or absent altogether. This causes an overproduction of uric acid as the purines are not recycled, but only broken down. This gene is also connected to dopamine production, which a lack of causes smooth muscle function to suffer, resulting in dystonia, ballismus and chorea. Patients are usually unable to walk, and the connection between a lack of hypoxanthine phosphoribosyltransferase 1 and the behavioural abnormalities associated with this condition are unknown.

Reactions and transport
1. Adenosine monophosphate + Adenosine triphosphate => 2 Adenosine diphosphate; catalyst: Adenylate kinase isoenzyme 1 (AK1); in Cytoplasm
2. Adenosine triphosphate + Guanosine diphosphate <=> Adenosine diphosphate + Guanosine triphosphate; catalyst: Nucleoside diphosphate kinase 6 (NME6); EC 2.7.4.6; in Cytoplasm
3. Guanosine triphosphate + Water => Guanosine diphosphate + Phosphate; catalyst: Ectonucleoside triphosphate diphosphohydrolase 8 (ENTPD8); EC 3.6.1.5; in Cell Membrane
4. Water + Diguanosine tetraphosphate => Guanosine monophosphate + Guanosine triphosphate; catalyst: Bis(5'-nucleosyl)-tetraphosphatase [asymmetrical] (NUDT2); EC 3.6.1.17; in Cytoplasm
5. Guanosine monophosphate + Adenosine triphosphate <=> Adenosine diphosphate + Guanosine diphosphate; catalyst: Guanylate kinase (GUK1); EC 2.7.4.8; in Cytoplasm
6. Guanosine monophosphate + Pyrophosphate <=> Phosphoribosyl pyrophosphate + Guanine; catalyst: Hypoxanthine-guanine phosphoribosyltransferase (HPRT1), Adenine phosphoribosyltransferase (APRT); EC 2.4.2.7; in Cytoplasm
7. Water + Guanine => Ammonia + Xanthine; catalyst: Guanine deaminase (GDA); EC 3.5.4.3; in Cytoplasm
8. Xanthine + Water + NAD => NADH + Uric acid; catalyst: Xanthine dehydrogenase/oxidase (XDH); in Peroxisome
9. Guanosine monophosphate + Water => Guanosine + Phosphoric acid; catalyst: Cytosolic purine 5'-nucleotidase (NT5C2); EC 3.1.3.5; in Cytoplasm
10. Guanosine + Phosphate <=> Ribose 1-phosphate + Guanine; catalyst: Purine nucleoside phosphorylase (PNP); EC 2.4.2.1; in Cytoplasm
11. Adenosine triphosphate + Water => Adenosine diphosphate + Phosphoric acid; catalyst: ATPase family AAA domain-containing protein 1 (ATAD1); EC 3.6.1.3; in Peroxisome
12. Water + Guanosine diphosphate => Phosphate + Guanosine monophosphate; catalyst: Ectonucleoside triphosphate diphosphohydrolase 5 (ENTPD5); in Endoplasmic Reticulum Membrane
13. Adenosine triphosphate => cAMP + Pyrophosphate; catalyst: Adenylate cyclase type 2 (ADCY2); EC 4.6.1.1; in Cytoplasm
14. Water + cAMP => Adenosine monophosphate; catalyst: cAMP-specific 3',5'-cyclic phosphodiesterase 4D (PDE4D); EC 3.1.4.53; in Cytoplasm
15. Adenosine monophosphate + Water <=> Inosinic acid + Ammonia; catalyst: AMP deaminase 1 (AMPD1); EC 3.5.4.6; in Cytoplasm
16. L-Aspartic acid + Inosinic acid + Guanosine triphosphate <=> Adenylsuccinic acid + Phosphate + Guanosine diphosphate; catalyst: Adenylosuccinate synthetase isozyme 2 (ADSS2); EC 6.3.4.4; in Cytoplasm
17. Adenylsuccinic acid <=> Fumaric acid + Adenosine monophosphate; catalyst: Adenylosuccinate lyase (ADSL); EC 4.3.2.2; in Cytoplasm
18. Inosinic acid + Water + NAD => NADH + Xanthylic acid; catalyst: Inosine-5'-monophosphate dehydrogenase 1 (IMPDH1); EC 1.1.1.205; in Cytoplasm
19. Xanthylic acid + Pyrophosphate <=> Phosphoribosyl pyrophosphate + Xanthine; catalyst: Hypoxanthine-guanine phosphoribosyltransferase (HPRT1); EC 2.4.2.8; in Cytoplasm
20. Adenosine triphosphate + Ammonia + Xanthylic acid => Adenosine monophosphate + Guanosine monophosphate + Pyrophosphate; catalyst: GMP synthase [glutamine-hydrolyzing] (GMPS); EC 6.3.5.2; in Cytoplasm
21. Water + Xanthylic acid => Xanthosine + Phosphate; catalyst: Cytosolic purine 5'-nucleotidase (NT5C2); EC 3.1.3.5; in Cytoplasm
22. Xanthosine + Phosphate <=> Ribose 1-phosphate + Xanthine; catalyst: Purine nucleoside phosphorylase (PNP); EC 2.4.2.1; in Cytoplasm
23. Inosinic acid + Pyrophosphate <=> Hypoxanthine + Phosphoribosyl pyrophosphate; catalyst: Hypoxanthine-guanine phosphoribosyltransferase (HPRT1); EC 2.4.2.8; in Cytoplasm
24. Hypoxanthine + Oxygen + Water => Xanthine + Hydrogen peroxide; catalyst: Xanthine dehydrogenase/oxidase (XDH); in Peroxisome
25. Inosinic acid + Ammonia + NADP <=> Guanosine monophosphate + NADPH; catalyst: GMP reductase 1 (GMPR); EC 1.7.1.7; in Cytoplasm
26. Inosinic acid + Water => Inosine + Phosphate; catalyst: Cytosolic purine 5'-nucleotidase (NT5C2); EC 3.1.3.5; in Cytoplasm
27. Inosine + Phosphate <=> Ribose 1-phosphate + Hypoxanthine; catalyst: Purine nucleoside phosphorylase (PNP); EC 2.4.2.1; in Cytoplasm
28. Inosinic acid + Water <=> Phosphoribosyl formamidocarboxamide; catalyst: Bifunctional purine biosynthesis protein PURH (ATIC); in Cytoplasm
29. Water + Guanosine triphosphate => Guanosine monophosphate + Pyrophosphate; catalyst: Inosine triphosphate pyrophosphatase (ITPA); EC 3.6.1.19; in Cytoplasm
30. Adenosine diphosphate ribose + Water => Adenosine monophosphate + D-Ribose 5-phosphate; catalyst: ADP-sugar pyrophosphatase (NUDT5); in Cytoplasm
31. Adenosine triphosphate + D-Ribose 5-phosphate <=> Adenosine monophosphate + Phosphoribosyl pyrophosphate; catalyst: Ribose-phosphate pyrophosphokinase 3 (PRPS1L1); EC 2.7.6.1; in Cytoplasm
32. Guanosine triphosphate => Guanosine 2',3'-cyclic phosphate + Pyrophosphate; catalyst: Guanylate cyclase (GUCY1B1, GUCY1A2); EC 4.6.1.2; in Cytoplasm
33. Water + Guanosine 2',3'-cyclic phosphate => Guanosine monophosphate; catalyst: cAMP and cAMP-inhibited cGMP 3',5'-cyclic phosphodiesterase 10A (PDE10A); in Cytoplasm
34. Deoxyadenosine monophosphate + Adenosine triphosphate <=> Adenosine diphosphate + dADP; catalyst: Adenylate kinase isoenzyme 1 (AK1); in Cytoplasm
35. dADP + Phosphate => Deoxyadenosine triphosphate + Water; catalyst: Ectonucleoside triphosphate diphosphohydrolase 5 (ENTPD5); in Endoplasmic Reticulum
36. Adenosine triphosphate + dADP <=> Deoxyadenosine triphosphate + Adenosine diphosphate; catalyst: Nucleoside diphosphate kinase 6 (NME6); EC 2.7.4.6; in Cytoplasm
37. dADP + Thioredoxin (TXN) + Water <=> Adenosine diphosphate + Thioredoxin (TXN); catalyst: Ribonucleoside-diphosphate reductase 1 (RRM1, RRM2); EC 1.17.4.1; in Cytosol
38. Adenosine monophosphate + Pyrophosphate <=> Phosphoribosyl pyrophosphate + Adenine; catalyst: Adenine phosphoribosyltransferase (APRT); EC 2.4.2.7; in Cytoplasm
39. Water + Adenosine => Inosine + Ammonia; catalyst: Adenosine deaminase (ADA); EC 3.5.4.4; in Cytoplasm
40. Deoxyadenosine monophosphate + Water <=> Deoxyadenosine + Phosphoric acid; catalyst: Cytosolic purine 5'-nucleotidase (NT5C2); EC 3.1.3.5; in Cytoplasm
41. Deoxyadenosine + Phosphate <=> Deoxyribose 1-phosphate + Adenine; catalyst: Purine nucleoside phosphorylase (PNP); EC 2.4.2.1; in Cytoplasm
42. Deoxyadenosine + Water <=> Deoxyinosine + Ammonia; catalyst: Adenosine deaminase (ADA); EC 3.5.4.4; in Cytoplasm
43. Deoxyinosine + Phosphate <=> Deoxyribose 1-phosphate + Hypoxanthine; catalyst: Purine nucleoside phosphorylase (PNP); EC 2.4.2.1; in Cytoplasm
44. L-Aspartic acid + 5-amino-1-(5-phospho-D-ribosyl)imidazole-4-carboxylate + Adenosine triphosphate <=> SAICAR + Adenosine diphosphate + Phosphoric acid; catalyst: Multifunctional protein ADE2 (PAICS); in Cytoplasm
45. SAICAR <=> Fumaric acid + AICAR; catalyst: Adenylosuccinate lyase (ADSL); EC 4.3.2.2; in Cytoplasm
46. AICAR + 10-Formyltetrahydrofolate <=> Tetrahydrofolic acid + Phosphoribosyl formamidocarboxamide; catalyst: Bifunctional purine biosynthesis protein PURH (ATIC); in Cytoplasm
47. AICAR + Pyrophosphate <=> 5-Aminoimidazole-4-carboxamide + Phosphoribosyl pyrophosphate; catalyst: Adenine phosphoribosyltransferase (APRT); EC 2.4.2.7; in Cytoplasm
48. 5-amino-1-(5-phospho-D-ribosyl)imidazole-4-carboxylate <=> 5-Aminoimidazole ribonucleotide + Carbon dioxide; catalyst: Multifunctional protein ADE2 (PAICS); in Cytoplasm
49. Glycine + 5-Phosphoribosylamine + Adenosine triphosphate => Adenosine diphosphate + Phosphate + Glycineamideribotide; catalyst: Trifunctional purine biosynthetic protein adenosine-3 (GART); in Cytoplasm
50. 10-Formyltetrahydrofolate + Glycineamideribotide => 5'-Phosphoribosyl-N-formylglycinamide + Tetrahydrofolic acid; catalyst: Trifunctional purine biosynthetic protein adenosine-3 (GART); in Cytoplasm
51. Water + Adenosine diphosphate <=> Adenosine monophosphate + Phosphoric acid; catalyst: Ectonucleoside triphosphate diphosphohydrolase 5 (ENTPD5); in Endoplasmic Reticulum Membrane
52. Adenosine + Phosphate <=> Ribose 1-phosphate + Adenine; catalyst: Purine nucleoside phosphorylase (PNP); EC 2.4.2.1; in Cytoplasm
53. Water + Adenosine triphosphate + 5'-Phosphoribosyl-N-formylglycinamide + L-Glutamine => L-Glutamic acid + Adenosine diphosphate + Phosphoric acid + Phosphoribosylformylglycineamidine; catalyst: Phosphoribosylformylglycinamidine synthase (PFAS); EC 6.3.5.3; in Cytoplasm
54. 5-Phosphoribosylamine + L-Glutamic acid + Pyrophosphate <=> Water + Phosphoribosyl pyrophosphate + L-Glutamine; catalyst: Amidophosphoribosyltransferase (PPAT); EC 2.4.2.14; in Cytoplasm
55. Adenosine triphosphate + Phosphoribosylformylglycineamidine => Phosphate + Adenosine diphosphate + 5-Aminoimidazole ribonucleotide; catalyst: Trifunctional purine biosynthetic protein adenosine-3 (GART); in Cytosol
56. dGDP + Thioredoxin (TXN) + Water <=> Guanosine diphosphate + Thioredoxin (TXN); catalyst: Ribonucleoside-diphosphate reductase 1 (RRM1, RRM2); EC 1.17.4.1; in Cytosol
57. 2'-Deoxyguanosine 5'-monophosphate + Adenosine triphosphate <=> Adenosine diphosphate + dGDP; catalyst: Guanylate kinase (GUK1); EC 2.7.4.8; in Cytoplasm
58. Adenosine triphosphate + dGDP => dGTP + Adenosine diphosphate; catalyst: Nucleoside diphosphate kinase 6 (NME6); EC 2.7.4.6; in Cytoplasm
59. Deoxyguanosine + Phosphate <=> Deoxyribose 1-phosphate + Guanine; catalyst: Purine nucleoside phosphorylase (PNP); EC 2.4.2.1; in Cytoplasm
60. Water + Inosine triphosphate => IDP + Phosphate; catalyst: Ectonucleoside triphosphate diphosphohydrolase 8 (ENTPD8); EC 3.6.1.5; in Cytoplasm
61. IDP + Adenosine triphosphate <=> Inosine triphosphate + Adenosine diphosphate; catalyst: Nucleoside diphosphate kinase 6 (NME6); EC 2.7.4.6; in Cytoplasm
62. Water + Inosine triphosphate => Inosinic acid + Pyrophosphate; catalyst: Inosine triphosphate pyrophosphatase (ITPA); EC 3.6.1.19; in Cytoplasm
63. IDP + Water => Inosinic acid + Phosphate; catalyst: Ectonucleoside triphosphate diphosphohydrolase 8 (ENTPD8); EC 3.6.1.5; in Cytoplasm
64. 2'-Deoxyguanosine 5'-monophosphate + Water <=> Deoxyguanosine + Phosphate; catalyst: Cytosolic purine 5'-nucleotidase (NT5C2); EC 3.1.3.5; in Cytoplasm
65. Adenosine triphosphate + Deoxyguanosine <=> Adenosine diphosphate + 2'-Deoxyguanosine 5'-monophosphate; catalyst: Deoxyguanosine kinase (DGUOK); EC 2.7.1.113; in Mitochondrion

Linked pathways
Pentose Phosphate Pathway (SMP0000031) via Phosphoribosyl pyrophosphate

Proteins
ATPase family AAA domain-containing protein 1 (ATAD1, Q8NBU5); Xanthine dehydrogenase/oxidase (XDH, P47989); Bis(5'-nucleosyl)-tetraphosphatase [asymmetrical] (NUDT2, P50583); Ribonucleoside-diphosphate reductase large subunit (RRM1, P23921); Ribonucleoside-diphosphate reductase subunit M2 (RRM2, P31350); Nucleoside diphosphate kinase 6 (NME6, O75414); ADP-sugar pyrophosphatase (NUDT5, Q9UKK9); Phosphoribosylformylglycinamidine synthase (PFAS, O15067); Adenylosuccinate lyase (ADSL, P30566); Amidophosphoribosyltransferase (PPAT, Q06203); Trifunctional purine biosynthetic protein adenosine-3 (GART, P22102); GMP synthase [glutamine-hydrolyzing] (GMPS, P49915); cAMP and cAMP-inhibited cGMP 3',5'-cyclic phosphodiesterase 10A (PDE10A, Q9Y233); Ribose-phosphate pyrophosphokinase 3 (PRPS1L1, P21108); Adenylate kinase isoenzyme 1 (AK1, P00568); Adenylosuccinate synthetase isozyme 2 (ADSS2, P30520); Inosine-5'-monophosphate dehydrogenase 1 (IMPDH1, P20839); Bifunctional purine biosynthesis protein PURH (ATIC, P31939); Ectonucleoside triphosphate diphosphohydrolase 5 (ENTPD5, O75356); Thioredoxin (TXN, P10599); Multifunctional protein ADE2 (PAICS, P22234); cAMP-specific 3',5'-cyclic phosphodiesterase 4D (PDE4D, Q08499); Guanylate cyclase soluble subunit alpha-2 (GUCY1A2, P33402); Guanylate cyclase soluble subunit beta-1 (GUCY1B1, Q02153); Purine nucleoside phosphorylase (PNP, P00491); Cytosolic purine 5'-nucleotidase (NT5C2, P49902); Adenine phosphoribosyltransferase (APRT, P07741); Inosine triphosphate pyrophosphatase (ITPA, Q9BY32); Hypoxanthine-guanine phosphoribosyltransferase (HPRT1, P00492); Adenosine deaminase (ADA, P00813); Adenylate cyclase type 2 (ADCY2, Q08462); AMP deaminase 1 (AMPD1, P23109); Guanylate kinase (GUK1, Q16774); GMP reductase 1 (GMPR, P36959); Guanine deaminase (GDA, Q9Y2T3); Deoxyguanosine kinase, mitochondrial (DGUOK, Q16854); Ectonucleoside triphosphate diphosphohydrolase 8 (ENTPD8, Q5MY95)

Metabolites
10-Formyltetrahydrofolate; 2'-Deoxyguanosine 5'-monophosphate; 5'-Phosphoribosyl-N-formylglycinamide; 5-Aminoimidazole ribonucleotide; 5-Aminoimidazole-4-carboxamide; 5-Phosphoribosylamine; 5-amino-1-(5-phospho-D-ribosyl)imidazole-4-carboxylate; AICAR; Adenine; Adenosine; Adenosine diphosphate; Adenosine diphosphate ribose; Adenosine monophosphate; Adenosine triphosphate; Adenylsuccinic acid; Ammonia; Carbon dioxide; D-Ribose 5-phosphate; Deoxyadenosine; Deoxyadenosine monophosphate; Deoxyadenosine triphosphate; Deoxyguanosine; Deoxyinosine; Deoxyribose 1-phosphate; Diguanosine tetraphosphate; Fumaric acid; Glycine; Glycineamideribotide; Guanine; Guanosine; Guanosine 2',3'-cyclic phosphate; Guanosine diphosphate; Guanosine monophosphate; Guanosine triphosphate; Hydrogen peroxide; Hypoxanthine; IDP; Inosine; Inosine triphosphate; Inosinic acid; L-Aspartic acid; L-Glutamic acid; L-Glutamine; NAD; NADH; NADP; NADPH; Oxygen; Phosphate; Phosphoribosyl formamidocarboxamide; Phosphoribosyl pyrophosphate; Phosphoribosylformylglycineamidine; Phosphoric acid; Pyrophosphate; Ribose 1-phosphate; SAICAR; Tetrahydrofolic acid; Uric acid; Water; Xanthine; Xanthosine; Xanthylic acid; cAMP; dADP; dGDP; dGTP

References
PMID 523196, PMID 8628337, PMID 6117011, PMID 20301328, PMID 30441833, PMID 22531138, PMID 7487923, PMID 15164053, PMID 15489334, PMID 10453732